Glc-EGF-like-domain (cpd27151) in ModelSEED biochemistry

MetaCyc Glc-EGF-like-domain

Consumed in:
- UDP-xylose + Glc-EGF-like-domain <=> UDP + Xyl-Glc-EGF-like-domain (rxn21569, EC 2.4.2.42)
- UDP-xylose + Glc-EGF-like-domain <=> UDP (rxn43609, EC 2.4.2.42)